Pseudomonas aeruginosa UCBPP-PA14 (BioModels MODEL2106110001): Valine, Leucine and Isoleucine Metabolism
Organism: Pseudomonas aeruginosa UCBPP-PA14
13 reactions and 7 genes.

reaction | equation | compartment | EC | gene rule | PMID
rxn02749: (R)-2-Methylmalate hydro-lyase | D-Citramalate → H2O + Citraconate | cytosol | 4.2.1.35 | leuC and leuD | -
rxn02751: 2-methylmaleate hydratase | H2O + Citraconate → D-erythro-3-Methylmalate | cytosol | 4.2.1.35 | leuC and leuD | -
rxn00735: (2R,3S)-3-methylmalate:NAD+ oxidoreductase | NAD + D-erythro-3-Methylmalate → NADH + CO2 + 2-Oxobutyrate | cytosol | 1.1.1.85 | leuB | -
rxn03062: 3-isopropylmalate dehydrogenase | NAD + 3-Isopropylmalate ⇌ NADH + H+ + 2-isopropyl-3-oxosuccinate | cytosol | 1.1.1.85 | leuB | -
rxn01208: 2-Oxo-4-methyl-3-carboxypentanoate decarboxylation | 2-isopropyl-3-oxosuccinate + H+ → CO2 + 4MOP | cytosol | 1.1.1.85 | - | -
rxn00804: L-leucine:NAD+ oxidoreductase(deaminating) | H2O + NAD + L-Leucine ⇌ NADH + NH3 + H+ + 4MOP | cytosol | 1.4.1.9 | ldh | -
rxn03436: (S)-2-Aceto-2-hydroxybutanoate:NADP+ oxidoreductase (isomerizing) | 2-Aceto-2-hydroxybutanoate ⇌ (R)-3-Hydroxy-3-methyl-2-oxopentanoate | cytosol | 1.1.1.86 | ilvC | -
rxn03435: (R)-2,3-Dihydroxy-3-methylpentanoate:NADP+ oxidoreductase (isomerizing) | NADPH + H+ + (R)-3-Hydroxy-3-methyl-2-oxopentanoate ⇌ NADP + 2,3-Dihydroxy-3-methylvalerate | cytosol | 1.1.1.86 | ilvC | -
rxn03437: Dihydroxy-acid dehydratase (2,3-dihydroxy-3-methylpentanoate) | 2,3-Dihydroxy-3-methylvalerate → H2O + 3MOP | cytosol | 4.2.1.9 | ilvD | -
rxn02187: 2-Acetolactate methylmutase | ALCTT ⇌ 2-Oxo-3-hydroxyisovalerate | cytosol | 1.1.1.86 | ilvC | -
rxn03068: (R)-2,3-Dihydroxy-3-methylbutanoate:NADP+ oxidoreductase (isomerizing) | NADP + 2,3-Dihydroxy-isovalerate ⇌ NADPH + H+ + 2-Oxo-3-hydroxyisovalerate | cytosol | 1.1.1.86 | ilvC | -
rxn01573: L-Isoleucine:NAD+ oxidoreductase(deaminating) | H2O + NAD + L-Isoleucine → NADH + NH3 + H+ + 3MOP | cytosol | 1.4.1.9 | ldh | -
rxn00904: L-Valine:pyruvate aminotransferase | Pyruvate + L-Valine ⇌ L-Alanine + 3-Methyl-2-oxobutanoate | cytosol | 2.6.1.66 | yfbQ | -